MAP4
Type: synthetic organic

Targets:
1. mGlu4 receptor [Grm4] (antagonist, non-selective; pKi 4.6; rat; PMID 10187777)
2. mGlu6 receptor [Grm6] (antagonist, non-selective; pIC50 3.5; rat; PMID 12769621)
3. mGlu7 receptor [GRM7] (antagonist; pKi 3.8; human; PMID 11138847)
4. mGlu8 receptor [Grm8] (antagonist; pIC50 5.1-7.6; rat; PMID 9016353, 10719229)